References for The Globular Ferritin Nanopore Sensor (GFNS) Family (TC 1.A.155)
============================================================

Choubdar, N., S. Avizheh, and S.A. Karimifard. (2022). Recent Advances in Efficacy of using Doxorubicin Gold Nanoparticles for Chemo-, Radio-, Photothermal, and Photodynamic Therapy. Curr Drug Deliv 19: 745-762.
Čížek, M., M. Gargulák, K. Sehnal, D. Uhlířová, M. Staňková, M. Dočekalová, B. Ruttkay-Nedecký, J. Zídková, and R. Kizek. (2019). Nanoparticle-Modified Apoferritin Nanotransfer for Targeted Cytostatic Transport. Klin Onkol 32: 197-200.
Skaličková, S., M. Gargulák, M. Löffelmann, B. Ruttkay-Nedecký, M. Kepinská, T. Parák, and R. Kizek. (2017). [Zinc-modified Nanotransporter for Target Drug Therapy of Breast Cancer]. Klin Onkol 30: 174-176.
Torres, J., J.M. Calderón-Montaño, F. Prieto-Dapena, M. López-Lázaro, M. Rueda, A.M. Rabasco-Álvarez, M.L. González-Rodríguez, and M.C. García. (2025). A quality-by-design approach for optimizing the functionalization of gold nanoparticles onto the surface of doxorubicin-encapsulated liposomes. Int J Pharm 669: 125040.
Yin, Y.D., Y.W. Zhang, X.T. Song, J. Hu, Y.H. Chen, W.C. Lai, Y.F. Li, and Z.Y. Gu. (2025). Native globular ferritin nanopore sensor. Nat Commun 16: 5268.